altanserin
Xenopus laevis, Comparative Toxicogenomics Database, MeSH C071983

Effects on cell and tissue processes:
- altanserin inhibits the reaction [Ivermectin results in increased pigmentation], in Tissues (PMID 26443706)
